PSMD12 (Homo sapiens): relations recorded in Comparative Toxicogenomics Database
Gene-to-gene relations here were derived automatically, often by joining two papers through a shared chemical. They need not mean that one gene acts on the other.

PSMD12 has its expression controlled by PIK3CA [PMID 20453058].
PSMD12 is affected by 17beta-estradiol [PMID 20106945]; 5-aza-2'-deoxycytidine [PMID 23300844]; Arsenic Trioxide [PMID 25419056]; Bisphenol B [PMID 34186270]; CGP 52608 [PMID 28238834]; Cuprizon [PMID 34122009]; Lactic Acid [PMID 30851411]; N-benzyloxycarbonyl-L-leucyl-L-leucyl-L-leucinal [PMID 31806706]; Resveratrol [PMID 23557933]; Silver [PMID 26014281]; acetylsalicylic acid [PMID 15928584]; acrylamide [PMID 32763439]; aflatoxin B1 [PMID 27153756]; aflatoxin M1 [PMID 30928695]; aristolochic acid A [PMID 33212167]; benzene [PMID 19162166]; benzo[a]pyrene [PMID 27901495]; bisphenol A [PMID 29275510, 30903817, 33670352]; bortezomib [PMID 20977926]; chloropicrin [PMID 26352163]; cisplatin [PMID 21858171, 23300844, 27392435, 27594783]; cobalt dichloride [PMID 19320972, 19376846, 24386269]; copper(II) sulfate [PMID 19549813]; cyclosporin A [PMID 20106945, 27989131]; deoxynivalenol [PMID 31863870, 35307453].
PSMD12 is affected by dicrotophos [PMID 28302478]; dioxygen [PMID 24236059]; elesclomol [PMID 18723479]; ethyl methanesulfonate [PMID 23649840]; formaldehyde [PMID 23649840]; haloperidol [PMID 34122009]; hydrogen peroxide [PMID 12414654, 20044591]; ivermectin [PMID 32959892]; leflunomide [PMID 28988120]; menadione [PMID 12414654]; methyl methanesulfonate [PMID 23649840]; methylparaben [PMID 31745603]; nickel dichloride [PMID 17312168]; ozone [PMID 35430440]; paracetamol [PMID 21420995, 33387578]; picoxystrobin [PMID 33512557]; piroxicam [PMID 21858171]; silicon dioxide [PMID 25895662]; sodium arsenite [PMID 29319823]; tert-butyl hydroperoxide [PMID 12414654]; valproic acid [PMID 23179753, 25979313].
PSMD12 is in a complex with RORA.